LARP1B (Homo sapiens): relations recorded in Comparative Toxicogenomics Database
This database curates links between chemicals and genes. Its gene-to-gene pairs are inferred by rule, often only because both genes are linked to the same chemical, so the cited papers may not show a direct effect.

LARP1B has its expression controlled by NOG [PMID 27188386].
LARP1B has its state changed by OGA.
LARP1B is affected by (-)-demecolcine [PMID 23649840]; 17beta-estradiol [PMID 22574217, 31614463]; 17beta-hydroxy-5alpha-androstan-3-one [PMID 29581250]; 2,2',4,4'-Tetrabromodiphenyl ether [PMID 19095052]; Delta(9)-tetrahydrocannabinol [PMID 29691375]; FR900359 [PMID 37730182]; Gold [PMID 25523186]; N(alpha)-methyl-L-tryptophan [PMID 31054353]; Vincristine [PMID 23649840]; Zinc deficiency [PMID 18593933]; all-trans-retinoic acid [PMID 33167477]; aristolochic acid A [PMID 33212167]; benzo[a]pyrene [PMID 22228805, 27901495, 32234424]; benzo[a]pyrene diol epoxide I [PMID 26238291]; bisphenol A [PMID 21786754, 30903817, 31601247]; butanal [PMID 26079696]; caffeine [PMID 35688186]; calcitriol [PMID 16002434]; carbamazepine [PMID 25979313]; cisplatin [PMID 27392435]; clorgyline [PMID 19691856]; copper(II) sulfate [PMID 19549813]; crocidolite asbestos [PMID 18687144, 29279043]; cyclosporin A [PMID 20106945, 21632981, 25562108, 27989131]; dexamethasone [PMID 25047013].
LARP1B is affected by dicrotophos [PMID 28302478]; dorsomorphin [PMID 27188386]; enzyme inhibitor [PMID 23301498]; ethyl methanesulfonate [PMID 23649840]; formaldehyde [PMID 23649840]; geldanamycin [PMID 26705709]; ivermectin [PMID 32959892]; lead diacetate [PMID 22839698]; menadione [PMID 20044591]; methyl methanesulfonate [PMID 23649840]; nickel atom [PMID 25583101]; nitrogen oxide [PMID 28151741]; phenylmercury acetate [PMID 27188386]; ribonucleotide; sodium arsenite [PMID 28595984, 30528433, 34032870]; thimerosal [PMID 27188386]; trichostatin A [PMID 24935251, 28542535]; tunicamycin [PMID 22378314]; urethane [PMID 28818685]; valproic acid [PMID 23179753, 25979313, 26272509, 27188386, 28001369, 29154799]; vorinostat [PMID 27188386]; zinc protoporphyrin [PMID 22839698].